Organism: Homo sapiens
Source: Wang, function

Members (6):
1. BCL2L10, BCL2L2, BNIP3, FAIM2, NOTCH2, SOCS3

Category: anti-apoptosis